Reaction: H2O2 + 2 2,2'-Dihydroxyazobenzene <-> 2 H2O + 2 oxidized 2,2'-Dihydroxyazobenzene (SABIO-RK)

Coprinopsis cinerea: peroxidase (EC 1.11.1.7). Source: Kinetic Study of Coprinus cinereus Peroxidase- Catalyzed Oxidation of 2,2'-Dihydroxyazobenzene (PMID 38255902).
  H2O2 + 2,2'-Dihydroxyazobenzene => H2O + oxidized 2,2'-Dihydroxyazobenzene